Organism: Saccharomyces cerevisiae S288C
EC: 3.1.4.-
Location: Membrane; Multi-pass membrane protein
General function: Involved in metal ion binding
Specific function: Responsible for the hydrolysis of the phosphosphingolipids (IPS), inositol phosphorylceramide (IPC), mannosylinositol phosphorylceramide (MIPC), and mannosyldiinositol phosphorylceramide (M(IP)2C). Also active on sphingomyelin, but this activity is probably not physiologically relevant

Protein: Inositol phosphosphingolipids phospholipase C (ISC1, YER019W, UniProt P40015)